MNXR118344: 2'-hydroxy 3,7,4'-methylquercetin 3'-methyltransferase

Reaction: S-adenosyl-L-homocysteine + 2'-hydroxy 3,7,3',4'-tetramethylquercetin + H(+) = S-adenosyl-L-methionine + 2'-hydroxy 3,7,4'-trimethylquercetin
Mass and charge balanced.
EC numbers: 2.1.1

The same reaction in each source database:
- MetaCyc RXN-13841 (2'-hydroxy 3,7,4'-methylquercetin 3'-methyltransferase): S-adenosyl-L-methionine + 2'-hydroxy 3,7,4'-trimethylquercetin => 2'-hydroxy 3,7,3',4'-tetramethylquercetin + S-adenosyl-L-homocysteine + H+
- ModelSEED rxn40660 (2'-hydroxy 3,7,4'-methylquercetin 3'-methyltransferase): S-Adenosyl-L-methionine + 2'-hydroxy 3,7,4'-trimethylquercetin = S-Adenosyl-homocysteine + H+ + 2'-hydroxy 3,7,3',4'-tetramethylquercetin
